Organism: Mus musculus
Assembly: Heterotrimer

Components:
Rnaseh2b (Ribonuclease H2 subunit B, UniProt Q80ZV0), 1 copy
Rnaseh2c (Ribonuclease H2 subunit C, UniProt Q9CQ18), 1 copy
Rnaseh2a (Ribonuclease H2 subunit A, UniProt Q9CWY8), 1 copy

EC: 3.1.26.4
PDB structures: 3p5j
Evidence: physical interaction evidence used in manual assertion (ECO:0000353); wwpdb:3kio

Complex: RNase H2 complex
Complex Portal accession: CPX-2875
Also called: Ribonuclease HII complex; Ribonuclease H2 complex

Specifically degrades the RNA species of RNA:DNA duplexes and removal of ribonucleotides misincorporated in genomic DNA, thus, preventing genomic instability and the accumulation of aberrant nucleic acid. Participates in DNA replication, possibly by mediating the removal of lagging-strand Okazaki fragment RNA primers during DNA replication.

Properties: The complex contains three protein subunits, all of which are required for activity although only subunit A has a catalytic domain. The core domains of the three subunits are linearly stacked. The B and C subunits form an intertwined dimer that adopts a triple-barrel fold with a central core of 14 beta-strands. The core domain of human Rnaseh2a adopts a canonical RNase H2 fold and its C-terminus extends from the core catalytic domain and bridges the two auxiliary subunits . The auxiliary Rnaseh2b and Rnaseh2c subunits together with the C-terminal extension of Rnaseh2A adopt an interwoven triple beta-barrel fold centered on the C-terminal half of Rnaseh2c.

Gene Ontology: RNA-DNA hybrid ribonuclease activity (GO:0004523); mismatch repair (GO:0006298); ribonuclease H2 complex (GO:0032299); DNA/RNA hybrid binding (GO:0071667)